Pathway figure: Insights Into Transcriptome Profiles Associated With Wooden Breast Myopathy in Broilers Slaughtered at the Age of 6 or 7 Weeks
Paper: Insights Into Transcriptome Profiles Associated With Wooden Breast Myopathy in Broilers Slaughtered at the Age of 6 or 7 Weeks. Yuwares Malila, et al. Front Physiol. 2021;12:691194. PMC8273767, F5
Text mining of the figure suggests these Homo sapiens genes: FYN, SHE, GRB2, RHOA, VASP, ILK, CRK, CDC42, BAD

Caption: Focal adhesion signaling pathway as affected by development of wooden breast (WB) in 6-week-old and 7-week-old broilers. The proteins highlighted in yellow and pink boxes exhibited differential expression, as detected using microarray and droplet digital polymerase chain reaction, respectively, in skeletal muscle of broilers affected WB myopathy in comparison with their non-defective counterparts. The red and green arrows (solid = microarray, dashed = ddPCR) indicate the increased and decreased expression, respectively, of the gene-encoded protein in WB relative to non-WB of 6-week-old (6wk) or 7-week-old (7wk) broilers.
